IFT25 (Homo sapiens): relations recorded in Comparative Toxicogenomics Database
Gene-to-gene relations here were derived automatically, often by joining two papers through a shared chemical. They need not mean that one gene acts on the other.

IFT25 has its expression controlled by NOG [PMID 27188386].
IFT25 is affected by (-)-demecolcine [PMID 23649840]; 17beta-estradiol [PMID 23019147]; 2,3,7,8-tetrachlorodibenzodioxine [PMID 20106945, 33387578]; 5-aza-2'-deoxycytidine [PMID 23300844]; Resveratrol [PMID 23557933]; Vincristine [PMID 23649840]; all-trans-retinoic acid [PMID 21934132, 33167477]; arachidonic acid [PMID 16704987]; aristolochic acid A [PMID 33212167]; benzo[a]pyrene [PMID 32717239]; bisphenol A [PMID 30903817]; cisplatin [PMID 23300844, 27594783]; cyclosporin A [PMID 20106945, 25562108]; dicrotophos [PMID 28302478]; dorsomorphin [PMID 27188386]; formaldehyde [PMID 23649840]; ivermectin [PMID 32959892]; leflunomide [PMID 28988120]; methyl methanesulfonate [PMID 23649840]; methylmercury chloride [PMID 28001369]; ozone [PMID 35430440]; panobinostat [PMID 26272509, 27188386]; silver(1+) nitrate [PMID 22831968]; sodium arsenite [PMID 29301061]; testosterone [PMID 33359661].
IFT25 is affected by triacsin C [PMID 16704987]; urethane [PMID 28818685]; valproic acid [PMID 21427059, 23179753, 25979313, 27188386, 28001369]; vorinostat [PMID 27188386].